MNXR163849: reaction in the MetaNetX namespace

Reaction: N1-Hydroxy-roquefortine C + [Oxidized NADPH---hemoprotein reductase] + H2O = (4E)-4-(1H-Imidazol-5-ylmethylidene)-9-(2-methylbut-3-en-2-yl)-2,5,16-triazatetracyclo[7.7.0.02,7.010,15]hexadeca-10,12,14-triene-3,6-dione + [Reduced NADPH---hemoprotein reductase] + O2
Not balanced or not checked.
EC numbers: 1.14.14.-

The same reaction in each source database:
- KEGG R12444: Roquefortine C + [Reduced NADPH---hemoprotein reductase] + Oxygen <=> N1-Hydroxy-roquefortine C + [Oxidized NADPH---hemoprotein reductase] + H2O
